3-Hydroxyglutaryl-[acp] methyl ester (cpd31063) in ModelSEED biochemistry

formula C6H9O4RS, charge 0, mass 0.0; SMILES *SC(=O)CC(O)CC(=O)OC

Synonyms: 3-Hydroxyglutaryl-[acyl-carrier protein] methyl ester

KEGG C20373

Formed in:
- NADPH + H+ + 3-Ketoglutaryl-[acp] methyl ester <=> NADP + 3-Hydroxyglutaryl-[acp] methyl ester (rxn40015)
Consumed in:
- 3-Hydroxyglutaryl-[acp] methyl ester <=> H2O + Enoylglutaryl-[acp] methyl ester (rxn40016)